Acetyl-coenzyme A synthetase (acs, b4069, UniProt P27550); also called Acetate--CoA ligase, Acyl-activating enzyme

Organism: Escherichia coli K-12 MG1655
EC: 6.2.1.1
Location: Cytoplasm
General function: Involved in acetate-CoA ligase activity
Specific function: Enables the cell to use acetate during aerobic growth to generate energy via the TCA cycle, and biosynthetic compounds via the glyoxylate shunt. Acetylates CheY, the response regulator involved in flagellar movement and chemotaxis

Reactions
Propionic acid + Adenosine triphosphate + Coenzyme A => Propionyl-CoA + Adenosine monophosphate + Pyrophosphate

Metabolites
Acetic acid; Acetyl-CoA; Adenosine monophosphate; Adenosine tetraphosphate; Adenosine triphosphate; ADP; Coenzyme A; Phosphate; Propionic acid; Propionyl-CoA; Pyrophosphate

Gene Ontology
Function: acetate-CoA ligase activity; adenyl nucleotide binding; adenyl ribonucleotide binding; AMP binding; binding; catalytic activity; CoA-ligase activity; ligase activity; ligase activity, forming carbon-sulfur bonds; nucleoside binding; purine nucleoside binding
Process: metabolic process

References
PMID 9473056, PMID 11359578, PMID 1390767, PMID 8265357, PMID 9278503, PMID 16738553, PMID 10894724, PMID 7751300, PMID 1479344